Pathway figure: Microbiota-triggered EMT via E-cadherin/Beta-catenin
Paper: The Cancer Microbiota: EMT and Inflammation as Shared Molecular Mechanisms Associated with Plasticity and Progression. Daniele Vergara, et al. J Oncol. 2019;2019:1253727. PMC6854237, F3
Candidate Homo sapiens genes, from OCR of the figure and alias matching: CTNNB1, APC, GSK3B, CCND1

Caption: Microbiota-triggered EMT via E-cadherin/β-catenin. (a) In normal epithelial tissues, β-catenin activity is kept at low levels by degradation of the β-catenin cytoplasmic pool upon binding to the APC/Axin/GSK3β complex, or by membrane retention of β-catenin by interaction with E-cadherin. (b) Opportunistic infections by various pathogens, such as F. nucleatum in the human colon, can promote malignant progression. The virulence factor FadA is expressed on the surface of F. nucleatum. It binds to and induces phosphorylation/internalization of E-cadherin with consequent disruption of cell-cell junctions. Release of β-catenin from the plasma membrane and further activation of the Wnt signaling pathway (phosphorylation/degradation of GSK3β and disassembly of the APC/Axin/GSK3β complex) then occur, leading to enhanced cancer cell EMT and invasion. Top panels have been modified from Servier Medical Art, licensed under a Creative Common Attribution 3.0 Generic License; http://smart.servier.com/.
